Relations between molecules in a Homo sapiens pathway from PathBank.
These relations were computed from reaction records, so a cited paper may support only one of the underlying steps.

- histamine affects HRH1 [PMID 2419744, 11238657, 12147327, 16354729, 18360087, 23333628].
- 1-phosphatidyl-1D-myo-inositol 4,5-bisphosphate is consumed under control of PLCB1 [PMID 11672421, 11752597, 15219998, 15343367, 17376402].
- 1-phosphatidyl-1D-myo-inositol 4,5-bisphosphate is used to produce 1D-myo-inositol 1,4,5-trisphosphate [PMID 7486687, 10579907, 11399424, 11672421, 11752597, 13678960 and 5 more]; 1,2-diacyl-sn-glycerol.
- PLCB1 controls production of 1D-myo-inositol 1,4,5-trisphosphate [PMID 1319997, 1328213, 1708307, 2558572, 3144974, 7683662 and 35 more]; 1,2-diacyl-sn-glycerol [PMID 1333955, 1374290, 1376928, 1599430, 1644792, 1705565 and 20 more].
- ITPR1 controls transport of the chemical calcium(2+) [PMID 1693919, 11413485, 12471263, 15545263, 16920709, 17429043 and 5 more].
- Found in complexes with one another: GNAQ, GNB1, GNG2, HRH1 [PMID 7972043, 9238069, 10518015, 15004227, 15782186, 16099817 and 3 more].
- GNAQ interacts with PLCB1 [PMID 11753430, 12193606, 16754659].
- NFKB1 interacts with PRKCB.

Genes (8): GNAQ, GNB1, GNG2, HRH1, ITPR1, NFKB1, PLCB1, PRKCB
Small molecules (5): 1,2-diacyl-sn-glycerol; 1-phosphatidyl-1D-myo-inositol 4,5-bisphosphate; 1D-myo-inositol 1,4,5-trisphosphate; calcium(2+); histamine

Pathway: Mequitazine H1-Antihistamine Action